Source: MetaCyc pathway diagram

Processes:
1. L-homoserine + ATP => ADP + O-phospho-L-homoserine + H+
   catalysed by: ThrB (needs or is activated by Mg2+, K+) (inhibited by thr, L-homocysteine, 2-chloro-L-alanine, cys, L-homoserine, lys, 2-aminobutanoate); Hsk [chloroplast]; ThrB (needs or is activated by Mg2+) (inhibited by thr)
2. O-phospho-L-homoserine + H2O => thr + phosphate
   catalysed by: ThrC; ThrC (needs or is activated by PLP) (inhibited by 4-phosphooxy-L-threonine)

This is the pathway L-threonine biosynthesis

Identifier: HOMOSER-THRESYN-PWY
